succinamide-pyoverdine I (cpd48267) in ModelSEED biochemistry

formula C55H86N18O21, charge 2, mass 1335.392; SMILES CC(O)[C@@H]1NC(=O)[C@H](CCCN(O)C=O)NC(=O)[C@@H](NC(=O)[C@H](CCCN(O)C=O)NC(=O)[C@H](CO)NC(=O)[C@H](CCCNC(N)=[NH2+])NC(=O)[C@H](CO)NC(=O)[C@@H]2CC[NH+]=C3C(NC(=O)CCC(N)=O)=Cc4cc(O)c(O)cc4N32)CCCCNC(=O)[C@H](C(C)O)NC1=O; InChIKey AXFSQNOERPOWQC-ZGTZLUHZSA-P

MetaCyc CPD-22395

Formed in:
- O2 + Pyoverdine I => H2O + CO2 + succinamide-pyoverdine I (rxn60539)
Consumed in:
- H2O + succinamide-pyoverdine I => NH3 + succinate-pyoverdine I (rxn58174)